enviPath rule N,N-disubstituted Urea derivative + N-substituted Urea derivative + N-substituted Amide + N, N-disubstituted Amide > N-substituted Urea derivative + Aldehyde or Ketone + Urea derivative + Aldehyde or Ketone + Amide + Aldehyde or Ketone + N-substituted Amide + Aldehyde or Ketone: [#6,#7:6][#6:7](=[O:8])[#7;!$(N(CC)C(=O)C(O)C(C)(C)COP(O)(=O)OP(O)(=O)OCC1OC(C(O)C1OP(O)(O)=O)n1cnc2c(N)ncnc12)!$(NC(CCC(=O)NC(CS)C(=O)NCC([O-])=O)C([O-])=O):1]!@-[#6;A:2][H:3]>>[#6,#7:6][#6:7](=[O:8])[#7:1][H:3].[#6;A:2]=O

[#6,#7:6][#6:7](=[O:8])[#7;!$(N(CC)C(=O)C(O)C(C)(C)COP(O)(=O)OP(O)(=O)OCC1OC(C(O)C1OP(O)(O)=O)n1cnc2c(N)ncnc12)!$(NC(CCC(=O)NC(CS)C(=O)NCC([O-])=O)C([O-])=O):1]!@-[#6;A:2][H:3]
[$(C=C=O),$([H]N(C)C([H])=O),$(*n1c(=O)n(*)c(=O)n(*)c1=O)]
[#6,#7:6][#6:7](=[O:8])[#7:1][H:3].[#6;A:2]=O